Compound: 3-Ethoxybenzoate
KEGG compound C02363
Also called: 3-Ethoxybenzoic acid

## Properties
Formula: C9H10O3
Exact mass: 166.063
Mol weight: 166.1739

## Cross-references
CAS: 621-51-2
PubChem: 5408
ChEBI: 27990 36648
PDB-CCD: OW7[PDBj]
NIKKAJI: J100.252J
